Reaction: H(+) (MNXM1) + N-docosanoylsphinganine (MNXM46088) + CoA (MNXM727276) = docosanoyl-CoA (MNXM726559) + sphinganine (MNXM733692)
Mass and charge balanced.
Compounds:
- H(+) (MNXM1; mnx:PROTON), H, charge 1, SMILES [H+]
- N-docosanoylsphinganine (MNXM46088; chebi:67021), C40H81NO3, charge 0, SMILES CCCCCCCCCCCCCCCCCCCCCC(=O)N[C@@H](CO)[C@H](O)CCCCCCCCCCCCCCC
- CoA (MNXM727276; chebi:57287), C21H32N7O16P3S, charge -4, SMILES CC(C)(COP(=O)([O-])OP(=O)([O-])OC[C@H]1O[C@@H](N2C=NC3=C2N=CN=C3N)[C@H](O)[C@@H]1OP(=O)([O-])[O-])[C@@H](O)C(=O)NCCC(=O)NCCS
- docosanoyl-CoA (MNXM726559; chebi:65059), C43H74N7O17P3S, charge -4, SMILES CCCCCCCCCCCCCCCCCCCCCC(=O)SCCNC(=O)CCNC(=O)[C@H](O)C(C)(C)COP(=O)([O-])OP(=O)([O-])OC[C@H]1O[C@@H](N2C=NC3=C2N=CN=C3N)[C@H](O)[C@@H]1OP(=O)([O-])[O-]
- sphinganine (MNXM733692; chebi:57817), C18H40NO2, charge 1, SMILES CCCCCCCCCCCCCCC[C@@H](O)[C@@H]([NH3+])CO

The same reaction in each source database:
- MetaCyc: docosanoyl-CoA + sphinganine => N-(docosanoyl)-sphinganine + coenzyme A + H+
- Rhea: docosanoyl-CoA + sphinganine = N-docosanoylsphinganine + CoA + H(+)

Names: very-long-chain ceramide synthase
EC numbers: 2.3.1.297 (very-long-chain ceramide synthase)
Source identifiers: MetaCyc RXN-20369, Rhea 36535
MetaNetX MNXR167177
